MNXR137712: S-Adenosyl-L-homocysteine transporter

Reaction: S-(5-deoxy-D-ribos-5-yl)-L-homocysteine (MNXM1371358) [side 1] = S-(5-deoxy-D-ribos-5-yl)-L-homocysteine (MNXM1371358) [side 2]
Mass and charge balanced. Transport between compartments.
Compounds:
- S-(5-deoxy-D-ribos-5-yl)-L-homocysteine (MNXM1371358; chebi:58195), C9H17NO6S, charge 0, SMILES [NH3+][C@@H](CCSC[C@H]1OC(O)[C@H](O)[C@@H]1O)C(=O)[O-]

The same reaction in each source database:
- ModelSEED rxn13778 (S-Adenosyl-L-homocysteine transporter): S-Ribosylhomocysteine [inside] = S-Ribosylhomocysteine [outside]
